MNXR186645: reaction in the MetaNetX namespace

Reaction: 2 H(+) + O-[S-(3,4-dihydroxybenzoyl)pantetheine-4'-phosphoryl]serine residue + AMP = Holo-Aryl-Carrier-Proteins + 3,4-dihydroxybenzoyl-5'-AMP
Mass and charge balanced.
Compounds:
- H(+) (MNXM1; mnx:PROTON), H, charge 1, SMILES [H+]
- O-[S-(3,4-dihydroxybenzoyl)pantetheine-4'-phosphoryl]serine residue (MNXM6851; chebi:144963), C21H29N3O11PS*2, charge -1, SMILES [*]N[C@@H](COP(=O)([O-])OCC(C)(C)[C@@H](O)C(=O)NCCC(=O)NCCSC(=O)C1=CC=C(O)C(O)=C1)C([*])=O
- AMP (MNXM728294; chebi:456215), C10H12N5O7P, charge -2, SMILES NC1=NC=NC2=C1N=CN2[C@@H]1O[C@H](COP(=O)([O-])[O-])[C@@H](O)[C@H]1O
- Holo-Aryl-Carrier-Proteins (MNXM527167; seedM:cpd27256), C14H26N3O8PS*2, charge 0, SMILES [*][NH2+][C@@H](COP(=O)([O-])OCC(C)(C)[C@@H](O)C(=O)NCCC(=O)NCCS)C([*])=O
- 3,4-dihydroxybenzoyl-5'-AMP (MNXM9955; chebi:144942), C17H17N5O10P, charge -1, SMILES NC1=NC=NC2=C1N=CN2[C@@H]1O[C@H](COP(=O)([O-])OC(=O)C2=CC=C(O)C(O)=C2)[C@@H](O)[C@H]1O

The same reaction in each source database:
- ModelSEED rxn46025: 3,4-dihydroxybenzoate-adenylate + Holo-Aryl-Carrier-Proteins = AMP + H+ + 34-DHB-AsbD-Proteins
